Reaction: dUTP (MNXM452) [side 1] + dUDP (MNXM572) [side 2] = dUTP (MNXM452) [side 2] + dUDP (MNXM572) [side 1]
Mass and charge balanced. Transport between compartments.
Compounds:
- dUTP (MNXM452; chebi:61555), C9H11N2O14P3, charge -4, SMILES O=C1C=CN([C@H]2C[C@H](O)[C@@H](COP(=O)([O-])OP(=O)([O-])OP(=O)([O-])[O-])O2)C(=O)N1
- dUDP (MNXM572; chebi:60471), C9H11N2O11P2, charge -3, SMILES O=C1C=CN([C@H]2C[C@H](O)[C@@H](COP(=O)([O-])OP(=O)([O-])[O-])O2)C(=O)N1

The same reaction in each source database:
- BiGG: DUDP C9H11N2O11P2 [cytosol] + DUTP C9H11N2O14P3 [mitochondrion] = DUTP C9H11N2O14P3 [cytosol] + DUDP C9H11N2O11P2 [mitochondrion]
- VMH: dUDP [mitochondrion] + dUTP [cytosol] => dUDP [cytosol] + dUTP [mitochondrion]

Names: DUTP transport via dUDP antiport

Source identifiers: BiGG DNDPt38m, VMH DNDPt38m
MetaNetX MNXR97650
